Caption: Metabolic pathway summarizing the coverage of the C. reinhardtii metabolome (metabolites of interest) from the combined application of NMR and GC-MS. Metabolites that were only identified by NMR are colored blue. Metabolites that were only identified by GC-MS are colored red. Metabolites identified by both methods are colored black, and metabolites not identified are colored grey. The embedded Venn diagram identifies the total number of metabolites of interest within these metabolic pathways that were identified by either NMR, by GC-MS or by both techniques.
Paper: Combining Mass Spectrometry and NMR Improves Metabolite Detection and Annotation. Fatema Bhinderwala, et al. J Proteome Res. 2018 Nov 2;17(11):4017-4022. PMC6668615, F3
Pathway figure: Metabolic pathway summarizing the coverage of the C
